Organism: Pseudomonas paraeruginosa (strain DSM 24068 / PA7) (Pseudomonas aeruginosa (strain PA7))

Member: Phospho-N-acetylmuramoyl-pentapeptide-transferase, gene mraY (PSPA7_4987), UniProt A6VB88, EC 2.7.8.13
  UDP-N-acetyl-alpha-D-muramoyl-L-alanyl-gamma-D-glutamyl-meso-2,6-diaminopimeloyl-D-alanyl-D-alanine + di-trans,octa-cis-undecaprenyl phosphate = di-trans,octa-cis-undecaprenyl diphospho-N-acetyl-alpha-D-muramoyl-L-alanyl-D-glutamyl-meso-2,6-diaminopimeloyl-D-alanyl-D-alanine + UMP [RHEA:28386]
  Cofactors: Mg(2+)
  Location: Cell inner membrane; Multi-pass membrane protein
  Evidence for the pathway: by sequence model
Member: UDP-N-acetylglucosamine 1-carboxyvinyltransferase, gene murA (PSPA7_5022), UniProt A6VBC3, EC 2.5.1.7
  phosphoenolpyruvate + UDP-N-acetyl-alpha-D-glucosamine = UDP-N-acetyl-3-O-(1-carboxyvinyl)-alpha-D-glucosamine + phosphate [RHEA:18681]
  Location: Cytoplasm
  Evidence for the pathway: by sequence model
Member: UDP-N-acetylmuramate--L-alanine ligase, gene murC (PSPA7_4983), UniProt A6VB84, EC 6.3.2.8
  UDP-N-acetyl-alpha-D-muramate + L-alanine + ATP = UDP-N-acetyl-alpha-D-muramoyl-L-alanine + ADP + phosphate + H(+) [RHEA:23372]
  Location: Cytoplasm
  Evidence for the pathway: by sequence model
Member: UDP-N-acetylglucosamine--N-acetylmuramyl-(pentapeptide) pyrophosphoryl-undecaprenol N-acetylglucosamine transferase, gene murG (PSPA7_4984), UniProt A6VB85, EC 2.4.1.227
  di-trans,octa-cis-undecaprenyl diphospho-N-acetyl-alpha-D-muramoyl-L-alanyl-D-glutamyl-meso-2,6-diaminopimeloyl-D-alanyl-D-alanine + UDP-N-acetyl-alpha-D-glucosamine = di-trans,octa-cis-undecaprenyl diphospho-[N-acetyl-alpha-D-glucosaminyl-(1->4)]-N-acetyl-alpha-D-muramoyl-L-alanyl-D-glutamyl-meso-2,6-diaminopimeloyl-D-alanyl-D-alanine + UDP + H(+) [RHEA:31227]
  Location: Cell inner membrane; Peripheral membrane protein; Cytoplasmic side
  Evidence for the pathway: by sequence model
Member: Glutamate racemase, gene murI (PSPA7_5311), UniProt A6VC58, EC 5.1.1.3
  L-glutamate = D-glutamate [RHEA:12813]
  Evidence for the pathway: by sequence model

Pathway: peptidoglycan biosynthesis (cell wall biogenesis) in Pseudomonas paraeruginosa (strain DSM 24068 / PA7) (Pseudomonas aeruginosa (strain PA7)).
